The γ-Secretase (γ-Secretase) Family (TC 4.G.1)
===============================================

Transporter Classification Database family. Class 4: Group Translocators; subclass 4.G: .

The γ-Secretase (γ-Secretase) Family

γ-Secretase is an unusual membrane-embedded protease complex, which cleaves the transmembrane domains (TMSs) of type I membrane proteins, including amyloid-beta precursor protein and Notch receptor as well as about 80 other proteins. A hydrophilic pore is thought to be formed by TMS6 and TMS7 of presenilin 1 (PS1), the catalytic subunit of γ-secretase (but see below). TMS8, TMS9 and the C-terminus of PS1, which encompass the conserved PAL motif and the hydrophobic C-terminal tip, are critical for the catalytic activity and formation of the γ-secretase complex. The amino acid residues around the PAL motif and the extracellular/luminal portion of TMS9 are highly water accessible and located in proximity to the catalytic pore (Sato et al., 2008). Furthermore, the region starting from the luminal end of TMS9 toward the C terminus forms an amphipathic α-helix-like structure that extends along the interface between the membrane and the extracellular milieu. Competition analysis using γ-secretase inhibitors revealed that TMS9 is involved in the initial binding of substrates. TMS9 in part forms the catalytic pore, allowing substrate entry, crucial for intramembrane proteolysis by γ-secretase, Aph-1C, which shows sequence similarity with a putative ABC membrane proteins of Thermobifida fusca (Q47P80). This is the NCBI Anterior Pharynx defective (Aph-1) family. γ-Secretase inhibitors play a role in cancer inhibition by blocking Notch cleavage, and are considered as potential therapeutic strategies for cancer (Song et al. 2023). The γ-secretase-retromer interaction facilitates retromer-mediated retrograde trafficking (Takeo et al. 2024).

γ-Secretase consists of Presenilin (PS) and three indispensable subunits: Nicastrin, Aph-1 and Pen-2. PS forms a hydrophilic catalytic pore structure within the lipid bilayer. Takeo et al. (2012) showed that the hydrophilic pore with an open conformation is formed by PS within an immature γ-secretase complex. The binding of the subunits induces close proximity between transmembrane domains facing the catalytic pore. Both γ- and β-secretases have been reported to have affinity for inclusion in membrane nanodomains (Sanders and Hutchison 2018). The effect of bilayer lipid composition on the GS structural ensemble and its function have also been studied (Aguayo-Ortiz et al. 2018). The role of the protease subunit, nicastrin as a gatekeeper, the effects of Alzheimer-causing mutations in presenilin on processive proteolysis of APP, and evidence that three pockets in the active site (S1', S2', and S3') determine carboxypeptidase cleavage of substrates in intervals of three residues have been reviewed (Wolfe 2019). CD147 is a regulatory subunit of the gamma-secretase complex in Alzheimer's disease amyloid beta-peptide production (Zhou et al. 2005). ER retention of the gamma-secretase complex component Pen2 involves Rer1 (Kaether et al. 2007). C-terminal amino acids in the type I transmembrane domain of L-type lectin VIP36 affect gamma-secretase susceptibility (Hua et al. 2024).

Aberrant cleavage of Notch by γ-secretase leads to several types of cancer. The cryo-EM structure of human γ-secretase in complex with a Notch fragment at a resolution of 2.7 Å has been determined (Yang et al. 2019). The TMS of Notch is surrounded by three TMSs of PS1, and the carboxyl-terminal β-strand of the Notch fragment forms a β-sheet with two substrate-induced β-strands of PS1 on the intracellular side. Formation of the hybrid β-sheet is essential for substrate cleavage, which occurs at the carboxy-terminal end of Notch TMSx. PS1 undergoes pronounced conformational rearrangement upon substrate binding (Yang et al. 2019). Moreover, cleavage of amyloid precursor protein (APP) by γ-secretase is linked to Alzheimer's disease (AD). Zhou et al. 2019 reported an atomic structure of human γ-secretase in complex with a transmembrane (TM) APP fragment at 2.6 Å resolution. The TMS of APP closely interacts with five surrounding TMSs of PS1 (the catalytic subunit of γ-secretase). A hybrid β sheet, which is formed by a β strand from APP and two β strands from PS1, guides γ-secretase to the scissile peptide bond of APP between its TM and β strand. Residues at the interface between PS1 and APP are heavily targeted by recurring mutations from AD patients. This structure, together with that of γ-secretase bound to Notch (see above in this paragraph), revealed contrasting features of substrate binding (Zhou et al. 2019).

The γ-secretase complex, contains presenilin (bearing the active site aspartates), nicastrin, Aph-1, and Pen-2 with at least 18 TMSs (Lazarov et al. 2006). EM and single-particle image analyses have been applied to the purified enzyme, which produces physiological ratios of Abeta40 and Abeta42. The 3D EM structure revealed a large, cylindrical interior chamber, approximately 20-40 Å in length, consistent with a proteinaceous proteolytic site that is occluded from the hydrophobic environment of the lipid bilayer. Lectin tagging of the nicastrin ectodomain enabled proper orientation of the globular, approximately 120-A-long complex within the membrane and revealed approximately 20-Å pores at the top and bottom that provide potential exit ports for cleavage products to the extra- and intracellular compartments. The reconstructed 3D map provided a physical basis for hydrolysis of transmembrane substrates within a lipid bilayer and release of the products into distinct subcellular compartments (Lazarov et al. 2006).

γ-Secretase generates the toxic species of the amyloid-beta peptide (Abeta) that is responsible for the pathology of Alzheimer disease (AD). The catalytic subunit, presenilin 1 (PS1), contains the hydrophilic catalytic pore. The length of the C-terminus of Abeta is proteolytically determined by its processive trimming by gamma-secretase. Cai et al. 2019 showed that TMS 3 of human PS1 is involved in the formation of the intramembranous hydrophilic pore. The water accessibility of TMS3 is altered by point mutations and compounds which modify gamma-secretase activity. Changes in the water accessibility of TMS3 correlated with Abeta42 production. Therefore, the conformational dynamics of TMS3 may be a prerequisite for regulation of the Abeta trimming activity of gamma-secretase (Cai et al. 2019). APH-1A, a component of gamma-secretase, forms an internal water and ion-containing cavity (Aguayo-Ortiz and Dominguez 2019). Human papillomavirus L2 capsid protein stabilizes gamma-secretase during viral infection (Crite and DiMaio 2022).

The γ-secretase complex functions to cleave type I transmembrane proteins within their TM domains. These include the amyloid precursor protein, which is central to Alzheimer's disease pathogenesis, as well as N-cadherin and Notch, which regulate transcription. This complex is composed of four requisite integral membrane proteins: presenilin 1 (PS1) or presenilin 2 (PS2), nicastrin, Pen-2, and Aph-1. (Crystal et al. 2004) demonstrate that PS1 selectively enhances the stability of Pen-2 protein but not that of nicastrin or Aph-1. In the absence of PS1, Pen-2 is rapidly degraded by the proteasome. As PS1 levels increased, so too did the half-life of Pen-2 and therefore its steady-state levels. Presenilin (PS) regulates Pen-2 levels posttranslationally by preventing its degradation by the proteasome. γ-Secretase inhibitors are used for the treatment of diverse disease conditions through inhibition of the notch signaling pathway (Mondal et al. 2021).